(2E,6E)-farnesyl-diphosphate diphosphate-lyase [(+)-alpha-barbatene-forming]
KEGG reaction R09614

Equation:
trans,trans-Farnesyl diphosphate <=> (+)-alpha-Barbatene + Diphosphate

Compounds:
  Diphosphate (C00013, H4P2O7)
  trans,trans-Farnesyl diphosphate (C00448, C15H28O7P2)
  (+)-alpha-Barbatene (C19740, C15H24)

Substrate-product pairs:
  trans,trans-Farnesyl diphosphate / (+)-alpha-Barbatene (RC02581)

Pathways:
  Sesquiterpenoid and triterpenoid biosynthesis (map00909)

Enzymes:
  (+)-alpha-barbatene synthase (EC 4.2.3.69)

Orthologs:
  (+)-alpha-barbatene/beta-chamigrene/thujopsene synthase (BS, TPS11, K15799): Arabidopsis AT5G44630

Cross-references:
  RHEA: 29502
